Lipoprotein biosynthesis (signal peptide cleavage) in Bifidobacterium longum (strain DJO10A)

Class: Protein modification

Member: Lipoprotein signal peptidase, gene lspA (BLD_0140), UniProt B3DQ87, EC 3.4.23.36
  Release of signal peptides from bacterial membrane prolipoproteins. Hydrolyzes -Xaa-Yaa-Zaa-|-(S,diacylglyceryl)Cys-, in which Xaa is hydrophobic (preferably Leu), and Yaa (Ala or Ser) and Zaa (Gly or Ala) have small, neutral side chains.
  Location: Cell membrane; Multi-pass membrane protein
  Evidence for the pathway: by sequence model
